Enzyme: PDK2
Organism: Homo sapiens
Modification: phosphorylation
Protein name: [Pyruvate dehydrogenase (acetyl-transferring)] kinase isozyme 2, mitochondrial

Substrates and sites (the sources may list a subunit or partner of the modifying enzyme):
1. AKT1: Ser473 [REACH, SIGNOR, Sparser; PMID 10226025, 11369519, 19951971, 21998731, 23006971, 24931005, 29562639]
2. PDHA1: Ser232 [PhosphoSite, SIGNOR; PMID 11485553, 7782287]; Ser270 [HPRD, PhosphoSite, phosphoELM]; Ser293 [HPRD, KEA, PhosphoSite, SIGNOR, phosphoELM; PMID 11485553, 11486000, 12676647, 18212344, 18691976, 18767875, 19415658, 20166139, 15302935, 16436377, 17081983, 17474719, 7273851, 82003483, 7782287]; Ser300 [HPRD, KEA, PhosphoSite, SIGNOR, phosphoELM; PMID 11485553, 11486000, 12676647, 18212344, 18691976, 19415658, 20166139, 15302935, 16436377, 17081983, 7273851, 82003483, 17474719, 7782287]; Ser331 [HPRD, PhosphoSite, phosphoELM]; Ser338 [HPRD, PhosphoSite, phosphoELM]
3. PDHA2: Ser291 [HPRD, PhosphoSite, SIGNOR, phosphoELM; PMID 16436377]; Ser298 [HPRD, PhosphoSite, phosphoELM]
4. SGK1: Thr256 [KEA, RLIMS-P; PMID 10191262, 10357815]; Thr351 [HPRD, PhosphoSite, phosphoELM]; Ser422 [KEA, RLIMS-P, Sparser; PMID 10191262, 12023960, 12387817]; Ser517 [HPRD, PhosphoSite, phosphoELM]